Pathway figure: Interregulation of the PIKK family members DNA-PKcs and ATM and their downstream substrates in the DDR pathway activated following DSB induction by IR
Paper: DNA damage response signaling pathways and targets for radiotherapy sensitization in cancer. Rui-Xue Huang, et al. Signal Transduct Target Ther. 2020;5:60. PMC7192953, F6
Text mining of the figure suggests these Homo sapiens genes: HIF1A, ATM, RBX1, PLK1, H2AX, LIG4

Caption: Interregulation of the PIKK family members DNA-PKcs and ATM and their downstream substrates in the DDR pathway activated following DSB induction by IR. The dotted arrow represents the regulation at the transcription level. The solid arrow indicates the kinase activity-dependent regulation at the post-translational level
